Dsc3
Organism: Mus musculus
Protein name: Desmocollin-3

Ligands in cell-cell communication lists:
1. Dsg2 (Desmoglein-2): listed by CellChatDB v2, ConnectomeDB2025, LIANA mouse consensus; DESMOSOME signalling; cell-cell contact; inferred from the human pair; PMID 27298358
2. Dsg1a (Desmoglein-1-alpha): listed by ConnectomeDB2025, LIANA mouse consensus; inferred from the human pair; PMID 27298358
3. Dsc1 (Desmocollin-1): listed by NicheNet v1; predicted
4. Dsc2 (Desmocollin-2): listed by NicheNet v1; predicted
5. Dsc3 (Desmocollin-3): listed by ConnectomeDB2025; inferred from the human pair; PMID 21098030
6. Dsg1b (Desmoglein-1-beta): listed by LIANA mouse consensus
7. Dsg1c (Desmoglein-1-gamma): listed by CellChatDB v2; DESMOSOME signalling; cell-cell contact; PMID 27298358